Ligand: Nectin3
Organism: Mus musculus
Protein name: Nectin-3

Receptors in cell-cell communication lists:
Nectin2 (Nectin-2): listed by Baccin 2020, CellChatDB v2, OmniPath ligrecextra; NECTIN signalling; cell-cell contact; membrane ligand; curators' verdict: correct; PMID 23027581, 21982860, 17823505, 22902367, 23758976, 12011057, 11544254, 33961781, 26186194
Cadm1 (Cell adhesion molecule 1): listed by Baccin 2020, ConnectomeDB2025; most lists have ligand and receptor the other way round; membrane ligand; curators' verdict: correct; PMID 22703826, 17823505
Cadm3 (Cell adhesion molecule 3): listed by Baccin 2020, ConnectomeDB2025; most lists have ligand and receptor the other way round; membrane ligand; curators' verdict: correct; PMID 15741237, 17823505
Nectin1 (Nectin-1): listed by ConnectomeDB2025, NicheNet v1; inferred from the human pair; PMID 11544254, 12011057
Pvr: listed by Baccin 2020, CellChatDB v2; NECTIN signalling; cell-cell contact; membrane ligand; curators' verdict: correct; PMID 23027581, 17823505
Tigit (T-cell immunoreceptor with Ig and ITIM domains): listed by CellChatDB v2, NicheNet v1; NECTIN signalling; cell-cell contact; KEGG: mmu04514; PMID 1313846
A0A0B4J1G6: listed by OmniPath ligrecextra; stimulation; PMID 1313846, 30759143, 26927206, 21982860
Inpp5k (Inositol polyphosphate 5-phosphatase K): listed by NicheNet v1; predicted
Nectin3 (Nectin-3): listed by Baccin 2020; membrane ligand; curators' verdict: correct; PMID 17823505